Pyrimidine metabolism (pathway)

ModelSEED model template for mycobacteria. Each reaction is followed by the functional roles that bring it into a model.

ATP + 2'-Deoxy-5-hydroxymethylcytidine-5'-diphosphate <=> ADP + 2'-Deoxy-5-hydroxymethylcytidine-5'-triphosphate (rxn00107; conditional)
  requires: nucleoside-diphosphate kinase (EC 2.7.4.6)
ADP + 2'-Deoxy-5-hydroxymethylcytidine-5'-diphosphate <=> ATP + 5-Hydroxymethyldeoxycytidylate (rxn00108; conditional)
H2O + 5-10-Methylenetetrahydrofolate + dCMP <=> Tetrahydrofolate + 5-Hydroxymethyldeoxycytidylate (rxn01223; conditional)
  requires: Deoxycytidylate 5-hydroxymethyltransferase (EC 2.1.2.8)
H2O + UDP => Phosphate + H+ + UMP (rxn00116; conditional)
ATP + UMP <=> ADP + UDP (rxn00119; conditional)
  requires: Uridylate kinase (EC 2.7.4.-)
ATP + UDP <=> ADP + UTP (rxn00117; conditional)
  requires: Nucleoside diphosphate kinase (EC 2.7.4.6) OR nucleoside-diphosphate kinase (EC 2.7.4.6)
H2O + UTP => Phosphate + UDP + H+ (rxn00120; conditional)
H2O + CMP <=> ribose-5-phosphate + Cytosine (rxn00362; conditional)
H2O + H+ + Cytosine => NH3 + Uracil (rxn00717; conditional)
  requires: Cytosine deaminase (EC 3.5.4.1)
Uracil + ribose-5-phosphate => H2O + Pseudouridine 5'-phosphate (rxn00776; conditional)
  requires: (tRNA pseudouridine synthase B (EC 4.2.1.70) AND tRNA pseudouridine synthase A (EC 4.2.1.70)) OR (Ribosomal large subunit pseudouridine synthase D (EC 4.2.1.70) AND Ribosomal large subunit pseudouridine synthase C (EC 4.2.1.70) AND Ribosomal large subunit pseudouridine synthase E (EC 5.4.99.-) AND Ribosomal large subunit pseudouridine synthase B (EC 4.2.1.70) AND Ribosomal large subunit pseudouridine synthase A (EC 4.2.1.70) AND Ribosomal small subunit pseudouridine synthase A (EC 4.2.1.70))
ATP + Pseudouridine <=> ADP + H+ + Pseudouridine 5'-phosphate (rxn02375; conditional)
Uracil + alpha-D-Ribose 5-phosphate <=> H2O + Pseudouridine 5'-phosphate (rxn15113; gapfilling)
H2O + CMP => Phosphate + Cytidine (rxn00363; conditional)
  requires: 5'-nucleotidase (EC 3.1.3.5)
ATP + Cytidine <=> ADP + CMP + H+ (rxn00365; conditional)
  requires: Uridine kinase (EC 2.7.1.48) [C1] OR Uridine kinase (EC 2.7.1.48)
ATP + CMP <=> ADP + CDP (rxn00364; conditional)
  requires: Cytidylate kinase (EC 2.7.4.14)
H2O + CDP => Phosphate + CMP + H+ (rxn00366; conditional)
H2O + 2 ATP + L-Glutamine + H2CO3 => 2 ADP + Phosphate + L-Glutamate + 2 H+ + Carbamoylphosphate (rxn00414; conditional)
  requires: Carbamoyl-phosphate synthase large chain (EC 6.3.5.5) AND Carbamoyl-phosphate synthase small chain (EC 6.3.5.5)
L-Aspartate + Carbamoylphosphate => Phosphate + H+ + N-Carbamoyl-L-aspartate (rxn01018; conditional)
  requires: Aspartate carbamoyltransferase (EC 2.1.3.2) OR Aspartate carbamoyltransferase regulatory chain (PyrI)
H2O + S-Dihydroorotate <=> H+ + N-Carbamoyl-L-aspartate (rxn01465; conditional)
  requires: Dihydroorotase (EC 3.5.2.3)
H+ + Orotidylic acid => CO2 + UMP (rxn00710; conditional)
  requires: Orotidine 5'-phosphate decarboxylase (EC 4.1.1.23) OR orotidine-5'-phosphate decarboxylase (EC 4.1.1.23)
H2O + UMP => Phosphate + Uridine (rxn00708; conditional)
  requires: 5'-nucleotidase (EC 3.1.3.5)
ATP + Uridine <=> ADP + H+ + UMP (rxn00709; conditional)
  requires: Uridine kinase (EC 2.7.1.48) [C1] OR Uridine kinase (EC 2.7.1.48)
Uracil + PRPP => PPi + UMP (rxn00711; conditional)
  requires: Pyrimidine operon regulatory protein PyrR AND Uracil phosphoribosyltransferase (EC 2.4.2.9)
O2 + Uracil + FMNH2 => FMN + (Z)-3-Ureidoacrylate peracid (rxn16776; gapfilling)
H2O + (Z)-3-Ureidoacrylate peracid <=> H+ + Carbamate + (Z)-3-Peroxyaminoacrylate (rxn16794; gapfilling)
Aminoacrylate => (Z)-3-Peroxyaminoacrylate (rxn16828; gapfilling)
H2O + UppppU => UTP + 2 H+ + UMP (rxn00714; conditional)
  requires: Bis(5'-nucleosyl)-tetraphosphatase (asymmetrical) (EC 3.6.1.17)
UTP + Cytidine <=> UDP + CMP + H+ (rxn00368; conditional)
  requires: Uridine kinase (EC 2.7.1.48) [C1] OR Uridine kinase (EC 2.7.1.48)
NAD + Hydrouracil <=> NADH + H+ + Uracil (rxn00719; conditional)
NADP + Hydrouracil <=> NADPH + H+ + Uracil (rxn00720; conditional)
  requires: Dihydropyrimidine dehydrogenase [NADP+] (EC 1.3.1.2)
Phosphate + Uridine <=> Uracil + Ribose 1-phosphate (rxn01366; conditional)
  requires: Pyrimidine-nucleoside phosphorylase (EC 2.4.2.2) OR Uridine phosphorylase (EC 2.4.2.3)
Phosphate + Cytidine <=> Cytosine + Ribose 1-phosphate (rxn01648; conditional)
  requires: Pyrimidine-nucleoside phosphorylase (EC 2.4.2.2)
H2O + CMP <=> Cytosine + alpha-D-Ribose 5-phosphate (rxn15049; gapfilling)
H2O + Cytidine <=> D-Ribose + Cytosine (rxn01541; conditional)
H2O + Cytidine <=> Cytosine + beta-D-Ribofuranose (rxn15306; gapfilling)
H2O + H+ + 5-Methylcytosine => NH3 + Thymine (rxn01025; conditional)
  requires: Cytosine deaminase (EC 3.5.4.1)
NAD + Dihydrothymine <=> NADH + H+ + Thymine (rxn01027; conditional)
NADP + Dihydrothymine <=> NADPH + H+ + Thymine (rxn01028; conditional)
  requires: Dihydropyrimidine dehydrogenase [NADP+] (EC 1.3.1.2)
Phosphate + Thymidine <=> Thymine + deoxyribose-1-phosphate (rxn01146; conditional)
  requires: Thymidine phosphorylase (EC 2.4.2.4)
Phosphate + Deoxyuridine <=> Uracil + deoxyribose-1-phosphate (rxn01799; conditional)
  requires: Purine nucleoside phosphorylase (EC 2.4.2.1) OR Pyrimidine-nucleoside phosphorylase (EC 2.4.2.2) OR purine-nucleoside phosphorylase (EC 2.4.2.1)
O2 + S-Dihydroorotate => H2O2 + Orotate (rxn01360; conditional)
  requires: dihydroorotate dehydrogenase (fumarate) (EC 1.3.98.1)
NAD + S-Dihydroorotate <=> NADH + H+ + Orotate (rxn01361; conditional)
PRPP + Orotate => PPi + Orotidylic acid (rxn01362; conditional)
  requires: Orotate phosphoribosyltransferase (EC 2.4.2.10)
H2O + Hydrouracil => H+ + 3-Ureidopropanoate (rxn01626; conditional)
  requires: Dihydropyrimidinase (EC 3.5.2.2)
H2O + 2 H+ + 3-Ureidopropanoate => CO2 + NH3 + beta-Alanine (rxn00654; conditional)
  requires: Beta-ureidopropionase (EC 3.5.1.6)
H2O + Dihydrothymine => H+ + 3-Ureidoisobutyrate (rxn02190; conditional)
  requires: Dihydropyrimidinase (EC 3.5.2.2)
H2O + 2 H+ + 3-Ureidoisobutyrate => CO2 + NH3 + 3-Aminoisobutanoate (rxn03188; conditional)
  requires: Beta-ureidopropionase (EC 3.5.1.6)
H2O + 2',3'-Cyclic UMP => H+ + 3'-UMP (rxn02522; conditional)
  requires: 2',3'-cyclic-nucleotide 2'-phosphodiesterase (EC 3.1.4.16)
H2O + 3'-UMP => Phosphate + Uridine (rxn01367; conditional)
UTP + Uridine <=> UDP + H+ + UMP (rxn00712; conditional)
  requires: Uridine kinase (EC 2.7.1.48) [C1]
GTP + Uridine <=> GDP + H+ + UMP (rxn00713; conditional)
  requires: Uridine kinase (EC 2.7.1.48) [C1] OR Uridine kinase (EC 2.7.1.48)
ITP + Uridine <=> H+ + IDP + UMP (rxn00715; conditional)
  requires: Uridine kinase (EC 2.7.1.48) [C1] OR Uridine kinase (EC 2.7.1.48)
ITP + Cytidine <=> CMP + H+ + IDP (rxn00707; conditional)
  requires: Cytidylate kinase (EC 2.7.4.14)
H2O + 2',3'-Cyclic CMP => H+ + 3'-CMP (rxn02762; conditional)
  requires: 2',3'-cyclic-nucleotide 2'-phosphodiesterase (EC 3.1.4.16)
H2O + 3'-CMP => Phosphate + Cytidine (rxn01704; conditional)
GTP + Cytidine <=> GDP + CMP + H+ (rxn00369; conditional)
  requires: Uridine kinase (EC 2.7.1.48) [C1] OR Uridine kinase (EC 2.7.1.48)
H2O + Malonylurea <=> Malonuric acid (rxn06105; conditional)
H2O + Malonuric acid <=> H+ + Urea + Malonate (rxn07445; conditional)
2 H2O + 5-Methylbarbiturate <=> 2 H+ + Urea + Methylmalonate (rxn11578; conditional)
Fumarate + S-Dihydroorotate <=> Succinate + Orotate (rxn13251; gapfilling)
S-Dihydroorotate + Chinone <=> Orotate + Quinol (rxn14299; conditional)
NADP + Hydracrylic acid <=> NADPH + H+ + 3-Oxopropanoate (rxn16149; gapfilling)
H2O + H+ + Aminoacrylate => NH3 + 3-Oxopropanoate (rxn16829; gapfilling)
H2O + CTP <=> PPi + CMP + H+ (rxn00367; conditional)
H2O + CTP + H+ => NH3 + UTP (rxn00407; conditional)
  requires: Deoxycytidine triphosphate deaminase (EC 3.5.4.13)
ATP + NH3 + UTP <=> ADP + Phosphate + CTP + 2 H+ (rxn00410; conditional)
  requires: CTP synthase (EC 6.3.4.2)
H2O + CTP => Phosphate + H+ + CDP (rxn00408; conditional)
ATP + CDP <=> ADP + CTP (rxn00409; conditional)
  requires: Nucleoside diphosphate kinase (EC 2.7.4.6) OR nucleoside-diphosphate kinase (EC 2.7.4.6)
CTP + trdrd => H2O + dCTP + trdox (rxn05235; conditional)
  requires: Ribonucleotide reductase of class III (anaerobic), large subunit (EC 1.17.4.2) OR ribonucleoside-triphosphate reductase (EC 1.17.4.2)
H2O + dCTP => PPi + H+ + dCMP (rxn01222; conditional)
H2O + H+ + dCMP => NH3 + dUMP (rxn01217; conditional)
  requires: dCMP deaminase (EC 3.5.4.12)
ATP + dUMP <=> ADP + dUDP (rxn01517; conditional)
  requires: Uridylate kinase (EC 2.7.4.-) OR dTMP kinase (EC 2.7.4.9)
ATP + dUDP <=> ADP + dUTP (rxn01678; conditional)
  requires: Nucleoside diphosphate kinase (EC 2.7.4.6) OR nucleoside-diphosphate kinase (EC 2.7.4.6)
H2O + dUTP => PPi + H+ + dUMP (rxn01519; conditional)
  requires: Deoxyuridine 5'-triphosphate nucleotidohydrolase (EC 3.6.1.23)
5-10-Methylenetetrahydrofolate + dUMP => dTMP + Dihydrofolate (rxn01520; conditional)
  requires: Thymidylate synthase (EC 2.1.1.45)
H2O + dTMP => Phosphate + Thymidine (rxn01145; conditional)
  requires: 5'-nucleotidase (EC 3.1.3.5)
ATP + Thymidine <=> ADP + H+ + dTMP (rxn01143; conditional)
  requires: Thymidine kinase (EC 2.7.1.21)
ATP + dTMP <=> ADP + dTDP (rxn01513; conditional)
  requires: Thymidylate kinase (EC 2.7.4.9) OR dTMP kinase (EC 2.7.4.9)
H2O + dTDP => Phosphate + H+ + dTMP (rxn01511; conditional)
H2O + ATP + L-Glutamine + UTP => ADP + Phosphate + L-Glutamate + CTP + 2 H+ (rxn00412; conditional)
  requires: CTP synthase (EC 6.3.4.2)
H2O + UTP => PPi + H+ + UMP (rxn00463; conditional)
dATP + Uridine <=> H+ + UMP + dADP (rxn01129; conditional)
  requires: Uridine kinase (EC 2.7.1.48) [C1]
dATP + Cytidine <=> CMP + H+ + dADP (rxn01128; conditional)
  requires: Uridine kinase (EC 2.7.1.48) [C1]
H2O + Uridine <=> Uracil + D-Ribose (rxn00797; conditional)
H2O + dCMP => Phosphate + Deoxycytidine (rxn01218; conditional)
  requires: 5'-nucleotidase (EC 3.1.3.5)
ATP + Deoxycytidine <=> ADP + H+ + dCMP (rxn01220; conditional)
  requires: Deoxycytidine kinase (EC 2.7.1.74)
ATP + dCMP <=> ADP + dCDP (rxn01219; conditional)
  requires: Cytidylate kinase (EC 2.7.4.14)
H2O + dCDP => Phosphate + H+ + dCMP (rxn01221; conditional)
H2O + H+ + Cytidine => NH3 + Uridine (rxn01368; conditional)
  requires: Cytidine deaminase (EC 3.5.4.5)
dGTP + Uridine <=> H+ + UMP + dGDP (rxn01370; conditional)
  requires: Uridine kinase (EC 2.7.1.48) [C1]
dGTP + Cytidine <=> CMP + H+ + dGDP (rxn01510; conditional)
  requires: Uridine kinase (EC 2.7.1.48) [C1]
ATP + dTDP <=> ADP + TTP (rxn01512; conditional)
  requires: Nucleoside diphosphate kinase (EC 2.7.4.6) OR nucleoside-diphosphate kinase (EC 2.7.4.6)
H2O + TTP => Phosphate + H+ + dTDP (rxn01514; conditional)
TTP + Cytidine <=> CMP + H+ + dTDP (rxn01515; conditional)
  requires: Uridine kinase (EC 2.7.1.48) [C1]
Uridine + TTP <=> H+ + UMP + dTDP (rxn01516; conditional)
  requires: Uridine kinase (EC 2.7.1.48) [C1]
Uridine + dCTP <=> H+ + UMP + dCDP (rxn01674; conditional)
  requires: Uridine kinase (EC 2.7.1.48) [C1]
ATP + dCDP <=> ADP + dCTP (rxn01673; conditional)
  requires: Nucleoside diphosphate kinase (EC 2.7.4.6) OR nucleoside-diphosphate kinase (EC 2.7.4.6)
H2O + H+ + dCTP => NH3 + dUTP (rxn01672; conditional)
  requires: Deoxycytidine triphosphate deaminase (EC 3.5.4.13)
H2O + dUTP => Phosphate + H+ + dUDP (rxn01677; conditional)
UDP + trdrd => H2O + dUDP + trdox (rxn06075; conditional)
  requires: Ribonucleotide reductase of class Ia (aerobic), beta subunit (EC 1.17.4.1) OR (Ribonucleotide reductase of class Ib (aerobic), beta subunit (EC 1.17.4.1) AND Ribonucleotide reduction protein NrdI AND Ribonucleotide reductase of class Ib (aerobic), alpha subunit (EC 1.17.4.1)) OR Ribonucleotide reductase of class Ia (aerobic), alpha subunit (EC 1.17.4.1)
UTP + trdrd => H2O + dUTP + trdox (rxn05236; conditional)
  requires: Ribonucleotide reductase of class III (anaerobic), large subunit (EC 1.17.4.2) OR ribonucleoside-triphosphate reductase (EC 1.17.4.2)
Uridine + dUTP <=> H+ + UMP + dUDP (rxn01679; conditional)
  requires: Uridine kinase (EC 2.7.1.48) [C1]
ATP + Deoxyuridine <=> ADP + H+ + dUMP (rxn01518; conditional)
  requires: Thymidine kinase (EC 2.7.1.21)
H2O + dUMP => Phosphate + Deoxyuridine (rxn01521; conditional)
  requires: 5'-nucleotidase (EC 3.1.3.5) OR 5-nucleotidase SurE (EC 3.1.3.5)
dCTP + Cytidine <=> CMP + H+ + dCDP (rxn01705; conditional)
  requires: Uridine kinase (EC 2.7.1.48) [C1]
CDP + trdrd => H2O + dCDP + trdox (rxn06076; conditional)
  requires: Ribonucleotide reductase of class Ia (aerobic), beta subunit (EC 1.17.4.1) OR (Ribonucleotide reductase of class Ib (aerobic), beta subunit (EC 1.17.4.1) AND Ribonucleotide reduction protein NrdI AND Ribonucleotide reductase of class Ib (aerobic), alpha subunit (EC 1.17.4.1)) OR Ribonucleotide reductase of class Ia (aerobic), alpha subunit (EC 1.17.4.1)
dUTP + Cytidine <=> CMP + H+ + dUDP (rxn01706; conditional)
  requires: Uridine kinase (EC 2.7.1.48) [C1]
H2O + H+ + Deoxycytidine => NH3 + Deoxyuridine (rxn01800; conditional)
  requires: Cytidine deaminase (EC 3.5.4.5)
5-10-Methylenetetrahydrofolate + dUMP + FADH2 <=> FAD + Tetrahydrofolate + dTMP (rxn04464; conditional)
  requires: Thymidylate synthase (FAD) (EC 2.1.1.148)
2 H2O + dCTP <=> PPi + NH3 + dUMP (rxn05059; conditional)
NADPH + H+ + 5-10-Methylenetetrahydrofolate + dUMP => NADP + Tetrahydrofolate + dTMP (rxn37797; gapfilling)
NADPH + H+ + trdox <=> NADP + trdrd (rxn05289; conditional)
  requires: Thioredoxin reductase (EC 1.8.1.9)
H2O + Uridine <=> Uracil + beta-D-Ribofuranose (rxn15118; gapfilling)
H2O + 2 H+ + 3-Ureidoisobutyrate => CO2 + NH3 + D-3-Amino-isobutanoate (rxn15489; gapfilling)
H2O + 2 H+ + 3-Ureidoisobutyrate => CO2 + NH3 + L-3-Amino-isobutyrate (rxn15490; gapfilling)
H2O + Ureidoacrylate <=> H+ + Carbamate + Aminoacrylate (rxn16826; gapfilling)
NADH + (Z)-3-Ureidoacrylate peracid => H2O + NAD + Ureidoacrylate (rxn16827; gapfilling)